A human gene variant entry

[Variations]
- mutations; OmimVar: 125670

[Networks]
- Cornified envelope formation (nt06545)

[Diseases]
- Striate palmoplantar keratoderma (H00717)

Name of this variant: DSG1 mutation
KEGG variant 1828v1, Homo sapiens
Type: Loss of function
Gene: DSG1  desmoglein 1

[References]
- Keren H et al. Diffuse nonepidermolytic palmoplantar keratoderma caused by a recurrent nonsense mutation in DSG1. Arch Dermatol 141:625-8 (2005) doi:10.1001/archderm.141.5.625
- Samuelov L et al. Desmoglein 1 deficiency results in severe dermatitis, multiple allergies and metabolic wasting. Nat Genet 45:1244-1248 (2013) doi:10.1038/ng.2739
